Pathways of serine synthesis and metabolism
L-serine metabolic regulation and host respiratory homeostasis. Pan Li, et al. Front Cell Infect Microbiol. 2025;15(NA). PMC11897032, F1

Pathways of serine synthesis and metabolism. (a) The intermediates in the pathways shown in green are involved in the synthesis of L-serine, either from glucose via glycolysis or from the gluconeogenic intermediate 3P-glycerate. L-serine synthesis involves three main steps. The first step is that PHGDH catalyzes 3P-glycerate to 3P-D-pyruvate. The next step is that the PSAT converts 3P-D-pyruvate into 3P-serine. The last step is serine synthesis through hydrolysis of 3P-serine catalyzed by PSP. (b) L-serine can also be obtained from glycine via a process catalyzed by SHMT2. (c) L-serine metabolism involves two main metabolic pathways. One is the synthesis of glycine, cystine, taurine and GSH through the carbon cycle. (d) In the second metabolic pathway of L-serine, SR catalyzes the conversion of L-serine to D-serine, which is oxidized by D-amino acid oxidase to generate amino acid, which is then non-enzymatic hydrolyzed to the corresponding 2-oxic acid and ammonia. (e) L-serine is metabolized to pyruvate through a non-phosphorylated pathway. Serine is also involved in the formation of phospholipids. 3P-glycerate, 3-phosphoglycerate; PHGDH, 3-phosphoglycerate dehydrogenase; 3P-D-pyruvate, 3-phosphohydroxypyruvate; PSAT, 3-phosphoserine aminotransferase; GLU, glutamate; α-KET, α-ketoglutarate; 2P-glycerate, 2-phosphoglycerate; 3P-serine, 3-phosphoserine; Pi, inorganic phosphate7; PSP, 3-phosphoserine phosphatase; FA, Fatty acids; AI, Amino acids; DAAO, D-amino-acid oxidase; PEP, phosphoenolpyruvate; MS, methionine synthase; SAM, S-adenosylmethionine; SAH, S-adenosylhomocysteine; CβS; cystathionine β-synthase; CγL, cystathionine γ-lyase; N5N10–CH2THF, 5,10-methylene-tetrahydrofolate; 5CH2THF, 5-methylene-tetrahydrofolate; GSH, glutathione

Automatic matches of the figure's words to Homo sapiens gene names (unchecked): SHMT1, SHMT2, PHGDH, HLA-DRB1, CBS
